Curated chemical-gene interactions, Comparative Toxicogenomics Database (part 2 of 8)
Organism: Bos taurus

- [CYP1A1 protein affects the susceptibility to the compound] which affects the expression of CBX3 mRNA (PMID 38834875)
- [CYP1A1 protein affects the susceptibility to the compound] which affects the expression of CBX5 mRNA (PMID 38834875)
- [CYP1A1 protein affects the susceptibility to the compound] which affects the expression of CCDC102B mRNA (PMID 38834875)
- [CYP1A1 protein affects the susceptibility to the compound] which affects the expression of CCDC106 mRNA (PMID 38834875)
- [CYP1A1 protein affects the susceptibility to the compound] which affects the expression of CCDC112 mRNA (PMID 38834875)
- [CYP1A1 protein affects the susceptibility to the compound] which affects the expression of CCDC134 mRNA (PMID 38834875)
- [CYP1A1 protein affects the susceptibility to the compound] which affects the expression of CCDC167 mRNA (PMID 38834875)
- [CYP1A1 protein affects the susceptibility to the compound] which affects the expression of CCDC174 mRNA (PMID 38834875)
- [CYP1A1 protein affects the susceptibility to the compound] which affects the expression of CCDC190 mRNA (PMID 38834875)
- [CYP1A1 protein affects the susceptibility to the compound] which affects the expression of CCDC3 mRNA (PMID 38834875)
- [CYP1A1 protein affects the susceptibility to the compound] which affects the expression of CCDC66 mRNA (PMID 38834875)
- [CYP1A1 protein affects the susceptibility to the compound] which affects the expression of CCDC85C mRNA (PMID 38834875)
- [CYP1A1 protein affects the susceptibility to the compound] which affects the expression of CCKBR mRNA (PMID 38834875)
- [CYP3A74 protein affects the susceptibility to the compound] which affects the expression of CCKBR mRNA (PMID 38834875)
- [CYP1A1 protein affects the susceptibility to the compound] which affects the expression of CCND1 mRNA (PMID 38834875)
- [CYP1A1 protein affects the susceptibility to the compound] which affects the expression of CCND2 mRNA (PMID 38834875)
- [CYP1A1 protein affects the susceptibility to the compound] which affects the expression of CCND3 mRNA (PMID 38834875)
- [CYP3A74 protein affects the susceptibility to the compound] which affects the expression of CCNI mRNA (PMID 38834875)
- [CYP1A1 protein affects the susceptibility to the compound] which affects the expression of CCNK mRNA (PMID 38834875)
- [CYP1A1 protein affects the susceptibility to the compound] which affects the expression of CCNT1 mRNA (PMID 38834875)
- [CYP1A1 protein affects the susceptibility to the compound] which affects the expression of CCNYL1 mRNA (PMID 38834875)
- [CYP1A1 protein affects the susceptibility to the compound] which affects the expression of CCP110 mRNA (PMID 38834875)
- [CYP1A1 protein affects the susceptibility to the compound] which affects the expression of CD151 mRNA (PMID 38834875)
- [CYP1A1 protein affects the susceptibility to the compound] which affects the expression of CD19 mRNA (PMID 38834875)
- [CYP1A1 protein affects the susceptibility to the compound] which affects the expression of CD2AP mRNA (PMID 38834875)
- [CYP1A1 protein affects the susceptibility to the compound] which affects the expression of CD74 mRNA (PMID 38834875)
- [CYP3A74 protein affects the susceptibility to the compound] which affects the expression of CD74 mRNA (PMID 38834875)
- [CYP1A1 protein affects the susceptibility to the compound] which affects the expression of CDC27 mRNA (PMID 38834875)
- [CYP1A1 protein affects the susceptibility to the compound] which affects the expression of CDC42BPA mRNA (PMID 38834875)
- [CYP1A1 protein affects the susceptibility to the compound] which affects the expression of CDC42EP4 mRNA (PMID 38834875)
- [CYP1A1 protein affects the susceptibility to the compound] which affects the expression of CDC5L mRNA (PMID 38834875)
- [CYP1A1 protein affects the susceptibility to the compound] which affects the expression of CDC73 mRNA (PMID 38834875)
- [CYP1A1 protein affects the susceptibility to the compound] which affects the expression of CDCA5 mRNA (PMID 38834875)
- [CYP1A1 protein affects the susceptibility to the compound] which affects the expression of CDCP1 mRNA (PMID 38834875)
- [CYP1A1 protein affects the susceptibility to the compound] which affects the expression of CDH11 mRNA (PMID 38834875)
- [CYP1A1 protein affects the susceptibility to the compound] which affects the expression of CDH17 mRNA (PMID 38834875)
- [CYP1A1 protein affects the susceptibility to the compound] which affects the expression of CDHR1 mRNA (PMID 38834875)
- [CYP3A74 protein affects the susceptibility to the compound] which affects the expression of CDHR1 mRNA (PMID 38834875)
- [CYP1A1 protein affects the susceptibility to the compound] which affects the expression of CDK12 mRNA (PMID 38834875)
- [CYP1A1 protein affects the susceptibility to the compound] which affects the expression of CDK16 mRNA (PMID 38834875)
- [CYP1A1 protein affects the susceptibility to the compound] which affects the expression of CDK19 mRNA (PMID 38834875)
- [CYP1A1 protein affects the susceptibility to the compound] which affects the expression of CDKL2 mRNA (PMID 38834875)
- [CYP1A1 protein affects the susceptibility to the compound] which affects the expression of CDKN1A mRNA (PMID 38834875)
- [CYP3A74 protein affects the susceptibility to the compound] which affects the expression of CDKN1A mRNA (PMID 38834875)
- [CYP1A1 protein affects the susceptibility to the compound] which affects the expression of CDKN1C mRNA (PMID 38834875)
- [CYP1A1 protein affects the susceptibility to the compound] which affects the expression of CDKN2C mRNA (PMID 38834875)
- [CYP1A1 protein affects the susceptibility to the compound] which affects the expression of CEBPD mRNA (PMID 38834875)
- [CYP3A74 protein affects the susceptibility to the compound] which affects the expression of CEBPD mRNA (PMID 38834875)
- [CYP1A1 protein affects the susceptibility to the compound] which affects the expression of CEBPZ mRNA (PMID 38834875)
- [CYP3A74 protein affects the susceptibility to the compound] which affects the expression of CELF4 mRNA (PMID 38834875)
- [CYP1A1 protein affects the susceptibility to the compound] which affects the expression of CELSR2 mRNA (PMID 38834875)
- [CYP1A1 protein affects the susceptibility to the compound] which affects the expression of CELSR3 mRNA (PMID 38834875)
- [CYP1A1 protein affects the susceptibility to the compound] which affects the expression of CENPC mRNA (PMID 38834875)
- [CYP1A1 protein affects the susceptibility to the compound] which affects the expression of CENPE mRNA (PMID 38834875)
- [CYP1A1 protein affects the susceptibility to the compound] which affects the expression of CENPF mRNA (PMID 38834875)
- [CYP1A1 protein affects the susceptibility to the compound] which affects the expression of CENPK mRNA (PMID 38834875)
- [CYP1A1 protein affects the susceptibility to the compound] which affects the expression of CENPN mRNA (PMID 38834875)
- [CYP1A1 protein affects the susceptibility to the compound] which affects the expression of CEP104 mRNA (PMID 38834875)
- [CYP1A1 protein affects the susceptibility to the compound] which affects the expression of CEP135 mRNA (PMID 38834875)
- [CYP1A1 protein affects the susceptibility to the compound] which affects the expression of CEP152 mRNA (PMID 38834875)
- [CYP1A1 protein affects the susceptibility to the compound] which affects the expression of CEP162 mRNA (PMID 38834875)
- [CYP1A1 protein affects the susceptibility to the compound] which affects the expression of CEP170B mRNA (PMID 38834875)
- [CYP1A1 protein affects the susceptibility to the compound] which affects the expression of CEP250 mRNA (PMID 38834875)
- [CYP1A1 protein affects the susceptibility to the compound] which affects the expression of CEP290 mRNA (PMID 38834875)
- [CYP1A1 protein affects the susceptibility to the compound] which affects the expression of CEP41 mRNA (PMID 38834875)
- [CYP1A1 protein affects the susceptibility to the compound] which affects the expression of CEP63 mRNA (PMID 38834875)
- [CYP1A1 protein affects the susceptibility to the compound] which affects the expression of CEP70 mRNA (PMID 38834875)
- [CYP1A1 protein affects the susceptibility to the compound] which affects the expression of CEP85 mRNA (PMID 38834875)
- [CYP1A1 protein affects the susceptibility to the compound] which affects the expression of CEP85L mRNA (PMID 38834875)
- [CYP1A1 protein affects the susceptibility to the compound] which affects the expression of CEP89 mRNA (PMID 38834875)
- [CYP1A1 protein affects the susceptibility to the compound] which affects the expression of CERT1 mRNA (PMID 38834875)
- [CYP1A1 protein affects the susceptibility to the compound] which affects the expression of CETN3 mRNA (PMID 38834875)
- [CYP1A1 protein affects the susceptibility to the compound] which affects the expression of CETN4 mRNA (PMID 38834875)
- [CYP1A1 protein affects the susceptibility to the compound] which affects the expression of CFB mRNA (PMID 38834875)
- [CYP3A74 protein affects the susceptibility to the compound] which affects the expression of CFB mRNA (PMID 38834875)
- [CYP1A1 protein affects the susceptibility to the compound] which affects the expression of CFDP2 mRNA (PMID 38834875)
- [CYP1A1 protein affects the susceptibility to the compound] which affects the expression of CFL2 mRNA (PMID 38834875)
- [CYP1A1 protein affects the susceptibility to the compound] which affects the expression of CGAS mRNA (PMID 38834875)
- [CYP1A1 protein affects the susceptibility to the compound] which affects the expression of CHD1 mRNA (PMID 38834875)
- [CYP1A1 protein affects the susceptibility to the compound] which affects the expression of CHD3 mRNA (PMID 38834875)
- [CYP3A74 protein affects the susceptibility to the compound] which affects the expression of CHD5 mRNA (PMID 38834875)
- [CYP1A1 protein affects the susceptibility to the compound] which affects the expression of CHN1 mRNA (PMID 38834875)
- [CYP1A1 protein affects the susceptibility to the compound] which affects the expression of CHORDC1 mRNA (PMID 38834875)
- [CYP1A1 protein affects the susceptibility to the compound] which affects the expression of CHRD mRNA (PMID 38834875)
- [CYP1A1 protein affects the susceptibility to the compound] which affects the expression of CHRDL1 mRNA (PMID 38834875)
- [CYP3A74 protein affects the susceptibility to the compound] which affects the expression of CHRDL1 mRNA (PMID 38834875)
- [CYP1A1 protein affects the susceptibility to the compound] which affects the expression of CIDEB mRNA (PMID 38834875)
- [CYP3A74 protein affects the susceptibility to the compound] which affects the expression of CIDEB mRNA (PMID 38834875)
- [CYP1A1 protein affects the susceptibility to the compound] which affects the expression of CILK1 mRNA (PMID 38834875)
- [CYP1A1 protein affects the susceptibility to the compound] which affects the expression of CILP2 mRNA (PMID 38834875)
- [CYP1A1 protein affects the susceptibility to the compound] which affects the expression of CIP2A mRNA (PMID 38834875)
- [CYP1A1 protein affects the susceptibility to the compound] which affects the expression of CIT mRNA (PMID 38834875)
- [CYP1A1 protein affects the susceptibility to the compound] which affects the expression of CKAP2 mRNA (PMID 38834875)
- [CYP1A1 protein affects the susceptibility to the compound] which affects the expression of CLBA1 mRNA (PMID 38834875)
- [CYP3A74 protein affects the susceptibility to the compound] which affects the expression of CLBA1 mRNA (PMID 38834875)
- [CYP1A1 protein affects the susceptibility to the compound] which affects the expression of CLGN mRNA (PMID 38834875)
- [CYP3A74 protein affects the susceptibility to the compound] which affects the expression of CLGN mRNA (PMID 38834875)
- [CYP1A1 protein affects the susceptibility to the compound] which affects the expression of CLIC3 mRNA (PMID 38834875)
- [CYP1A1 protein affects the susceptibility to the compound] which affects the expression of CLINT1 mRNA (PMID 38834875)
- [CYP1A1 protein affects the susceptibility to the compound] which affects the expression of CLIP1 mRNA (PMID 38834875)
- [CYP1A1 protein affects the susceptibility to the compound] which affects the expression of CLMN mRNA (PMID 38834875)
- [CYP1A1 protein affects the susceptibility to the compound] which affects the expression of CLN3 mRNA (PMID 38834875)
- [CYP1A1 protein affects the susceptibility to the compound] which affects the expression of CLOCK mRNA (PMID 38834875)
- [CYP1A1 protein affects the susceptibility to the compound] which affects the expression of CLU mRNA (PMID 38834875)
- [CYP1A1 protein affects the susceptibility to the compound] which affects the expression of CMTM4 mRNA (PMID 38834875)
- [CYP1A1 protein affects the susceptibility to the compound] which affects the expression of CNIH4 mRNA (PMID 38834875)
- [CYP1A1 protein affects the susceptibility to the compound] which affects the expression of CNOT3 mRNA (PMID 38834875)
- [CYP1A1 protein affects the susceptibility to the compound] which affects the expression of CNOT4 mRNA (PMID 38834875)
- [CYP1A1 protein affects the susceptibility to the compound] which affects the expression of CNRIP1 mRNA (PMID 38834875)
- [CYP1A1 protein affects the susceptibility to the compound] which affects the expression of CNTRL mRNA (PMID 38834875)
- [CYP1A1 protein affects the susceptibility to the compound] which affects the expression of COG7 mRNA (PMID 38834875)
- [CYP1A1 protein affects the susceptibility to the compound] which affects the expression of COL12A1 mRNA (PMID 38834875)
- [CYP3A74 protein affects the susceptibility to the compound] which affects the expression of COL17A1 mRNA (PMID 38834875)
- [CYP1A1 protein affects the susceptibility to the compound] which affects the expression of COL18A1 mRNA (PMID 38834875)
- [CYP1A1 protein affects the susceptibility to the compound] which affects the expression of COL27A1 mRNA (PMID 38834875)
- [CYP3A74 protein affects the susceptibility to the compound] which affects the expression of COL27A1 mRNA (PMID 38834875)
- [CYP3A74 protein affects the susceptibility to the compound] which affects the expression of COL2A1 mRNA (PMID 38834875)
- [CYP1A1 protein affects the susceptibility to the compound] which affects the expression of COL4A1 mRNA (PMID 38834875)
- [CYP1A1 protein affects the susceptibility to the compound] which affects the expression of COL4A2 mRNA (PMID 38834875)
- [CYP1A1 protein affects the susceptibility to the compound] which affects the expression of COL4A3 mRNA (PMID 38834875)
- [CYP1A1 protein affects the susceptibility to the compound] which affects the expression of COL6A1 mRNA (PMID 38834875)
- [CYP3A74 protein affects the susceptibility to the compound] which affects the expression of COL8A1 mRNA (PMID 38834875)
- [CYP1A1 protein affects the susceptibility to the compound] which affects the expression of COL8A2 mRNA (PMID 38834875)
- [CYP1A1 protein affects the susceptibility to the compound] which affects the expression of COMTD1 mRNA (PMID 38834875)
- [CYP1A1 protein affects the susceptibility to the compound] which affects the expression of COPB1 mRNA (PMID 38834875)
- [CYP1A1 protein affects the susceptibility to the compound] which affects the expression of COPS2 mRNA (PMID 38834875)
- [CYP1A1 protein affects the susceptibility to the compound] which affects the expression of COQ2 mRNA (PMID 38834875)
- [CYP1A1 protein affects the susceptibility to the compound] which affects the expression of COQ8A mRNA (PMID 38834875)
- [CYP1A1 protein affects the susceptibility to the compound] which affects the expression of CPA4 mRNA (PMID 38834875)
- [CYP1A1 protein affects the susceptibility to the compound] which affects the expression of CPD mRNA (PMID 38834875)
- [CYP3A74 protein affects the susceptibility to the compound] which affects the expression of CPE mRNA (PMID 38834875)
- [CYP1A1 protein affects the susceptibility to the compound] which affects the expression of CPLANE1 mRNA (PMID 38834875)
- [CYP1A1 protein affects the susceptibility to the compound] which affects the expression of CPNE3 mRNA (PMID 38834875)
- [CYP1A1 protein affects the susceptibility to the compound] which affects the expression of CPT1A mRNA (PMID 38834875)
- [CYP1A1 protein affects the susceptibility to the compound] which affects the expression of CRACDL mRNA (PMID 38834875)
- [CYP1A1 protein affects the susceptibility to the compound] which affects the expression of CRADD mRNA (PMID 38834875)
- [CYP1A1 protein affects the susceptibility to the compound] which affects the expression of CREB3L1 mRNA (PMID 38834875)
- [CYP1A1 protein affects the susceptibility to the compound] which affects the expression of CREB3L2 mRNA (PMID 38834875)
- [CYP1A1 protein affects the susceptibility to the compound] which affects the expression of CRELD1 mRNA (PMID 38834875)
- [CYP1A1 protein affects the susceptibility to the compound] which affects the expression of CRIM1 mRNA (PMID 38834875)
- [CYP1A1 protein affects the susceptibility to the compound] which affects the expression of CRLF3 mRNA (PMID 38834875)
- [CYP1A1 protein affects the susceptibility to the compound] which affects the expression of CRTAC1 mRNA (PMID 38834875)
- [CYP3A74 protein affects the susceptibility to the compound] which affects the expression of CRTAC1 mRNA (PMID 38834875)
- [CYP1A1 protein affects the susceptibility to the compound] which affects the expression of CRYBG3 mRNA (PMID 38834875)
- [CYP1A1 protein affects the susceptibility to the compound] which affects the expression of CSNK1A1 mRNA (PMID 38834875)
- [CYP1A1 protein affects the susceptibility to the compound] which affects the expression of CSNK1G1 mRNA (PMID 38834875)
- [CYP1A1 protein affects the susceptibility to the compound] which affects the expression of CSNK2A1 mRNA (PMID 38834875)
- [CYP1A1 protein affects the susceptibility to the compound] which affects the expression of CSNK2A2 mRNA (PMID 38834875)
- [CYP1A1 protein affects the susceptibility to the compound] which affects the expression of CST6 mRNA (PMID 38834875)
- [CYP1A1 protein affects the susceptibility to the compound] which affects the expression of CTDSPL2 mRNA (PMID 38834875)
- [CYP1A1 protein affects the susceptibility to the compound] which affects the expression of CTHRC1 mRNA (PMID 38834875)
- [CYP1A1 protein affects the susceptibility to the compound] which affects the expression of CTR9 mRNA (PMID 38834875)
- [CYP1A1 protein affects the susceptibility to the compound] which affects the expression of CTSA mRNA (PMID 38834875)
- [CYP1A1 protein affects the susceptibility to the compound] which affects the expression of CTSK mRNA (PMID 38834875)
- [CYP3A74 protein affects the susceptibility to the compound] which affects the expression of CTSK mRNA (PMID 38834875)
- [CYP1A1 protein affects the susceptibility to the compound] which affects the expression of CUL4A mRNA (PMID 38834875)
- [CYP1A1 protein affects the susceptibility to the compound] which affects the expression of CUL5 mRNA (PMID 38834875)
- [CYP1A1 protein affects the susceptibility to the compound] which affects the expression of CWC22 mRNA (PMID 38834875)
- [CYP1A1 protein affects the susceptibility to the compound] which affects the expression of CXADR mRNA (PMID 38834875)
- [CYP1A1 protein affects the susceptibility to the compound] which affects the expression of CXCL10 mRNA (PMID 38834875)
- [CYP3A74 protein affects the susceptibility to the compound] which affects the expression of CXCL2 mRNA (PMID 38834875)
- [CYP1A1 protein affects the susceptibility to the compound] which affects the expression of CXCL3 mRNA (PMID 38834875)
- [CYP3A74 protein affects the susceptibility to the compound] which affects the expression of CXCL3 mRNA (PMID 38834875)
- [CYP3A74 protein affects the susceptibility to the compound] which affects the expression of CXCL5 mRNA (PMID 38834875)
- [CYP1A1 protein affects the susceptibility to the compound] which affects the expression of CYB561D2 mRNA (PMID 38834875)
- CYP1A1 protein affects the susceptibility to the compound (PMID 38834875)
- [CYP1A1 protein affects the susceptibility to the compound] which affects the expression of CYP2D14 mRNA (PMID 38834875)
- [CYP1A1 protein affects the susceptibility to the compound] which affects the expression of CYP4F8 mRNA (PMID 38834875)
- [CYP1A1 protein affects the susceptibility to the compound] which affects the expression of CYP51A1 mRNA (PMID 38834875)
- [CYP1A1 protein affects the susceptibility to the compound] which affects the expression of CYTB mRNA (PMID 38834875)
- [CYP1A1 protein affects the susceptibility to the compound] which affects the expression of DCAF17 mRNA (PMID 38834875)
- [CYP1A1 protein affects the susceptibility to the compound] which affects the expression of DCAF1 mRNA (PMID 38834875)
- [CYP1A1 protein affects the susceptibility to the compound] which affects the expression of DCBLD1 mRNA (PMID 38834875)
- [CYP1A1 protein affects the susceptibility to the compound] which affects the expression of DCP2 mRNA (PMID 38834875)
- [CYP1A1 protein affects the susceptibility to the compound] which affects the expression of DCUN1D1 mRNA (PMID 38834875)
- [CYP1A1 protein affects the susceptibility to the compound] which affects the expression of DDA1 mRNA (PMID 38834875)
- [CYP1A1 protein affects the susceptibility to the compound] which affects the expression of DDHD1 mRNA (PMID 38834875)
- [CYP1A1 protein affects the susceptibility to the compound] which affects the expression of DDX10 mRNA (PMID 38834875)
- [CYP1A1 protein affects the susceptibility to the compound] which affects the expression of DDX18 mRNA (PMID 38834875)
- [CYP1A1 protein affects the susceptibility to the compound] which affects the expression of DDX21 mRNA (PMID 38834875)
- [CYP1A1 protein affects the susceptibility to the compound] which affects the expression of DDX27 mRNA (PMID 38834875)
- [CYP1A1 protein affects the susceptibility to the compound] which affects the expression of DDX3X mRNA (PMID 38834875)
- [CYP1A1 protein affects the susceptibility to the compound] which affects the expression of DDX42 mRNA (PMID 38834875)
- [CYP1A1 protein affects the susceptibility to the compound] which affects the expression of DDX52 mRNA (PMID 38834875)
- [CYP1A1 protein affects the susceptibility to the compound] which affects the expression of DDX54 mRNA (PMID 38834875)
- [CYP1A1 protein affects the susceptibility to the compound] which affects the expression of DDX6 mRNA (PMID 38834875)
- [CYP1A1 protein affects the susceptibility to the compound] which affects the expression of DEF6 mRNA (PMID 38834875)
- [CYP1A1 protein affects the susceptibility to the compound] which affects the expression of DENND1A mRNA (PMID 38834875)
- [CYP1A1 protein affects the susceptibility to the compound] which affects the expression of DEPDC1B mRNA (PMID 38834875)
- [CYP1A1 protein affects the susceptibility to the compound] which affects the expression of DESI2 mRNA (PMID 38834875)
- [CYP1A1 protein affects the susceptibility to the compound] which affects the expression of DFFA mRNA (PMID 38834875)
- [CYP1A1 protein affects the susceptibility to the compound] which affects the expression of DGKA mRNA (PMID 38834875)
- [CYP1A1 protein affects the susceptibility to the compound] which affects the expression of DGKD mRNA (PMID 38834875)
- [CYP1A1 protein affects the susceptibility to the compound] which affects the expression of DGKE mRNA (PMID 38834875)
- [CYP1A1 protein affects the susceptibility to the compound] which affects the expression of DHRS12 mRNA (PMID 38834875)
- [CYP1A1 protein affects the susceptibility to the compound] which affects the expression of DHX15 mRNA (PMID 38834875)
- [CYP1A1 protein affects the susceptibility to the compound] which affects the expression of DHX29 mRNA (PMID 38834875)
- [CYP1A1 protein affects the susceptibility to the compound] which affects the expression of DHX36 mRNA (PMID 38834875)
- [CYP1A1 protein affects the susceptibility to the compound] which affects the expression of DIAPH1 mRNA (PMID 38834875)
- [CYP1A1 protein affects the susceptibility to the compound] which affects the expression of DIS3 mRNA (PMID 38834875)
- [CYP1A1 protein affects the susceptibility to the compound] which affects the expression of DIXDC1 mRNA (PMID 38834875)
- [CYP1A1 protein affects the susceptibility to the compound] which affects the expression of DKC1 mRNA (PMID 38834875)
- [CYP1A1 protein affects the susceptibility to the compound] which affects the expression of DKK2 mRNA (PMID 38834875)
- [CYP1A1 protein affects the susceptibility to the compound] which affects the expression of DLG1 mRNA (PMID 38834875)
- [CYP1A1 protein affects the susceptibility to the compound] which affects the expression of DMAC2L mRNA (PMID 38834875)
- [CYP1A1 protein affects the susceptibility to the compound] which affects the expression of DMRTA2 mRNA (PMID 38834875)
- [CYP1A1 protein affects the susceptibility to the compound] which affects the expression of DMTF1 mRNA (PMID 38834875)
- [CYP1A1 protein affects the susceptibility to the compound] which affects the expression of DMXL2 mRNA (PMID 38834875)
- [CYP1A1 protein affects the susceptibility to the compound] which affects the expression of DNAI2 mRNA (PMID 38834875)
- [CYP1A1 protein affects the susceptibility to the compound] which affects the expression of DNAJA4 mRNA (PMID 38834875)
- [CYP1A1 protein affects the susceptibility to the compound] which affects the expression of DNAJB14 mRNA (PMID 38834875)
- [CYP1A1 protein affects the susceptibility to the compound] which affects the expression of DNAJB4 mRNA (PMID 38834875)
- [CYP1A1 protein affects the susceptibility to the compound] which affects the expression of DNAJB6 mRNA (PMID 38834875)
- [CYP1A1 protein affects the susceptibility to the compound] which affects the expression of DNAJC1 mRNA (PMID 38834875)
- [CYP1A1 protein affects the susceptibility to the compound] which affects the expression of DNAJC21 mRNA (PMID 38834875)
- [CYP1A1 protein affects the susceptibility to the compound] which affects the expression of DNAJC24 mRNA (PMID 38834875)
- [CYP1A1 protein affects the susceptibility to the compound] which affects the expression of DNAJC25 mRNA (PMID 38834875)
- [CYP1A1 protein affects the susceptibility to the compound] which affects the expression of DNAJC28 mRNA (PMID 38834875)
- [CYP1A1 protein affects the susceptibility to the compound] which affects the expression of DNAJC2 mRNA (PMID 38834875)
- [CYP1A1 protein affects the susceptibility to the compound] which affects the expression of DNAJC8 mRNA (PMID 38834875)
- [CYP1A1 protein affects the susceptibility to the compound] which affects the expression of DNAJC9 mRNA (PMID 38834875)
- [CYP1A1 protein affects the susceptibility to the compound] which affects the expression of DNASE1L1 mRNA (PMID 38834875)
- [CYP1A1 protein affects the susceptibility to the compound] which affects the expression of DNMT3L mRNA (PMID 38834875)
- [CYP1A1 protein affects the susceptibility to the compound] which affects the expression of DNTTIP2 mRNA (PMID 38834875)
- [CYP1A1 protein affects the susceptibility to the compound] which affects the expression of DOK4 mRNA (PMID 38834875)
- [CYP1A1 protein affects the susceptibility to the compound] which affects the expression of DOK7 mRNA (PMID 38834875)
- [CYP1A1 protein affects the susceptibility to the compound] which affects the expression of DPAGT1 mRNA (PMID 38834875)
- [CYP1A1 protein affects the susceptibility to the compound] which affects the expression of DPH6 mRNA (PMID 38834875)
- [CYP1A1 protein affects the susceptibility to the compound] which affects the expression of DPY19L4 mRNA (PMID 38834875)
- [CYP1A1 protein affects the susceptibility to the compound] which affects the expression of DPYSL2 mRNA (PMID 38834875)
- [CYP1A1 protein affects the susceptibility to the compound] which affects the expression of DSC3 mRNA (PMID 38834875)
- [CYP1A1 protein affects the susceptibility to the compound] which affects the expression of DSG2 mRNA (PMID 38834875)
- [CYP1A1 protein affects the susceptibility to the compound] which affects the expression of DSP mRNA (PMID 38834875)
- [CYP1A1 protein affects the susceptibility to the compound] which affects the expression of DST mRNA (PMID 38834875)
- [CYP1A1 protein affects the susceptibility to the compound] which affects the expression of DTX3L mRNA (PMID 38834875)
- [CYP1A1 protein affects the susceptibility to the compound] which affects the expression of DUSP6 mRNA (PMID 38834875)
- [CYP1A1 protein affects the susceptibility to the compound] which affects the expression of DXO mRNA (PMID 38834875)
- [CYP1A1 protein affects the susceptibility to the compound] which affects the expression of DYNC1I2 mRNA (PMID 38834875)
- [CYP1A1 protein affects the susceptibility to the compound] which affects the expression of DYNC1LI2 mRNA (PMID 38834875)
- [CYP1A1 protein affects the susceptibility to the compound] which affects the expression of DYNC2H1 mRNA (PMID 38834875)
- [CYP1A1 protein affects the susceptibility to the compound] which affects the expression of DZIP1 mRNA (PMID 38834875)
- [CYP1A1 protein affects the susceptibility to the compound] which affects the expression of E2F7 mRNA (PMID 38834875)

Compound: Aflatoxin B1 (MeSH D016604)
